Reaction: CYP102A5 + N-Myristoylglycine <-> Enzyme-ligand complex (SABIO-RK)

Bacillus cereus: unspecific monooxygenase (EC 1.14.14.1), CYP102A5 (Q81BF4). Source: Cloning, expression and characterization of a fast self-sufficient P450: CYP102A5 from Bacillus cereus (PMID 17945181).
  - CYP102A5 + N-Myristoylglycine => Enzyme-ligand complex